Curated chemical-gene interactions, Comparative Toxicogenomics Database
Organism: Macaca mulatta

Effects on cell and tissue processes:
- the compound results in decreased cellular metabolic process, in Hepatocytes, Cells, Cultured (PMID 34509578)

Compound: resorcinol (MeSH C031389)
